A lipid-related gene of Rattus norvegicus (LIPID MAPS Proteome Database).

EC Number: 1.1.1.170;
Catalytic Activity: A 3-beta-hydroxysteroid-4-alpha-carboxylate + NAD(P)(+) = a 3-oxosteroid + CO(2) + NAD(P)H.
Function: Involved in the sequential removal of two C-4 methyl groups in post-squalene cholesterol biosynthesis
Pathway: Steroid biosynthesis; zymosterol biosynthesis; zymosterol from lanosterol: step 4/6.
Similarity: Belongs to the 3-beta-HSD family
Subcellular Location: Endoplasmic reticulum membrane {ECO:0000250}; Single-pass membrane protein . Lipid droplet . Note=Trafficking through the Golgi is necessary for ER membrane localization
KEGG pathways: Cholesterol biosynthesis, squalene 2,3-epoxide => cholesterol; Metabolic pathways; Steroid biosynthesis
Reactome pathways: Cholesterol biosynthesis; Metabolism; Metabolism of lipids and lipoproteins
GO function: 3-beta-hydroxy-delta5-steroid dehydrogenase activity (IEA); sterol-4-alpha-carboxylate 3-dehydrogenase (decarboxylating) activity (IEA)
GO process: cholesterol biosynthetic process (IEA); hair follicle development (IEA); labyrinthine layer blood vessel development (IEA); smoothened signaling pathway (IEA)
GO component: endoplasmic reticulum (IEA); integral component of membrane (IEA); lipid particle (IEA)
Domains: 3-beta hydroxysteroid dehydrogenase/isomerase; NAD(P)-binding domain

Name of this entry: Nsdhl, NAD(P) dependent steroid dehydrogenase-like (Rattus norvegicus).